OR2T5 (olfactory receptor, family 2, subfamily T, member 5)
Signalling relations curated in SPIKE. Organism: Homo sapiens.

Member of: Olfactory receptors-F2 (family)